Novel connections of ethylene signal transduction pathway in Arabidopsis
Novel connections and gaps in ethylene signaling from the ER membrane to the nucleus. Young-Hee Cho, et al. Front Plant Sci. 2014;5:733. PMC4283510, F1

Novel connections of ethylene signal transduction pathway in Arabidopsis. The ethylene receptors comprising subfamily I (ETR1, ERS1) and II (ETR2, ERS2, EIN4) act redundantly, but also differentially, and activate a negative CTR1 protein kinase in the ER in the absence of C2H4. Arabidopsis RTE1 promotes ETR1 function at the membrane. EIN2 appears to act at the same ER membrane, but genetically works downstream of CTR1, implicating an assembly function of the receptor–CTR1 complex. CTR1 phosphorylates EIN2 and modulates other regulatory factors perhaps MAPKinases in the absence of C2H4. Upon ethylene signaling, the negative function of the hormone receptor–CTR1 complex is inactivated. A portion of this process includes proteasome-dependent degradation of ETR2 protein. EIN2C is cleaved from EIN2 at ER or Golgi and moves into the nucleus in the presence of C2H4. The nuclear EIN2C then activates EIN3 dependent gene transcription through a unknown mechanism. Concurrently, MKK9–MPK3,6 cascade is activated in the presence of C2H4. Both EIN2 and EIN3 protein stability is respectively under the regulation of ETP1, ETP2 and EBF1, EBF2 F-box proteins in E3 ligase complexes that are coupled with 26S proteasome activity. EIN3 accumulation in the nucleus initiates the early transcription and some of these early gene products trigger the secondary transcription. EIN5 indirectly regulates EIN3 stability through mRNA regulation of EBFs.

Automatic matches of the figure's words to Homo sapiens gene names (unchecked): EBF1, HBS1L, MECR, EBF2, SLC31A1
